Kinetic measurements of one enzymatic reaction
Lactobacillus casei: carboxylesterase (EC 3.1.1.1).
  forward direction; recombinant; pH 5.5, 25 °C; Vmax 1.117e-05 mol s^-1 g^-1, concentration(Butyl acetate) 0.001 to 0.3 M, concentration(unknown compound) 0.00017 to 0.0022 mg/ml, Km(Butyl acetate) 0.0034 M, Vmax/Km(Butyl acetate) 0.003333 l g^-1 s^-1
Lactobacillus helveticus: arylesterase (EC 3.1.1.2), estA (Q9LAH7). Source: Nucleotide sequencing, purification, and biochemical properties of an arylesterase from Lactobacillus casei LILA (PMID 12939078).
  forward direction; recombinant; pH 7.5, 30 °C; concentration(unknown compound) 6.4e-05 to 0.003 mg/ml, Km(Butyl acetate) 0.024 M, Vmax 3.667e-05 mol s^-1 g^-1, Vmax/Km(Butyl acetate) 0.001533 l g^-1 s^-1, concentration(Butyl acetate) 0.001 to 0.3 M

Reaction: H2O + Butyl acetate <-> Acetate + Butanol (SABIO-RK)
MetaNetX Reaction: MNXR129833